Pathway figure: Protease Activity of PprI Facilitates DNA Damage Response: Mn(2+)-Dependence and Substrate Sequence-Specificity of the Proteolytic Reaction
Paper: Protease Activity of PprI Facilitates DNA Damage Response: Mn(2+)-Dependence and Substrate Sequence-Specificity of the Proteolytic Reaction. Yunguang Wang, et al. PLoS One. 2015;10(3):e0122071. PMC4374696, F9

Caption: (A) Under normal growth condition, DDR genes are inhibited through the binding of DdrO to the promoter regions of DDR genes. (B-C) Once DNA is damaged, PprI is activated to bind to the promoter regions of DDR genes and cleave DdrO into two fragments. (D-E) Resulting in anti-oxidation, DNA repair, metabolic regulation and so on. (F) Some cells survive, in which DdrO rebinds to the promoter regions, and the transcriptions of DDR genes are stopped.
